Tolmetin Action Pathway
Source: PathBank, through Pathway Commons. Organism: Homo sapiens.
Pathway Commons derived these pairs by rule from the database's reactions. Any PMIDs belong to those reactions, and may not test the pair.

Binary relations derived from the pathway's reactions:
ALOX15 catalyses a step that precedes the step catalysed by GPX1 [PMID 1662607, 2217179, 2318885, 2377602, 2501828, 6816802 and 6 more].
ALOX5 catalyses a step that precedes the step catalysed by GPX1 [PMID 3006030, 3118366, 3164719, 6816802, 8428933, 10549853 and 3 more]; LTA4H [PMID 1897988, 2995393, 3006030, 3118366, 3164719, 6322165 and 13 more].
PLA2G4B catalyses a step that precedes the step catalysed by ALOX12, ALOX15, ALOX15B, ALOX5.
PTGDS catalyses a step that precedes the step catalysed by AKR1C3 [PMID 8093029].
PTGS1 catalyses a step that precedes the step catalysed by PTGES [PMID 1907252, 10922363, 11847219, 14511332]; PTGIS [PMID 1380156, 1907252, 2120373, 2491846, 4514999, 7947975 and 4 more]; PTGS2 [PMID 1380156, 4514999, 4521806, 4776443, 7947975, 9139685 and 9 more]; TBXAS1 [PMID 945611, 1380156, 1907252, 4514999, 7925341, 7947975 and 4 more].
PTGS2 catalyses a step that precedes the step catalysed by PTGES [PMID 1907252, 10922363, 11847219, 14511332, 16373578]; PTGIS [PMID 1380156, 1907252, 2120373, 2491846, 4514999, 7947975 and 5 more]; PTGS1 [PMID 1380156, 4514999, 4521806, 4776443, 7947975, 9139685]; TBXAS1 [PMID 945611, 1380156, 4514999, 7925341, 7947975, 9139685 and 4 more].
5-HPETE is consumed under control of ALOX5, GPX1.
Each of Lecithin, PC(14:0/20:4(5Z,8Z,11Z,14Z)), 1-myristoyl-sn-glycero-3-phosphocholine is consumed under control of PLA2G4B.
11,12-EET is consumed under control of EPHX2.
dioxygen is consumed under control of CYP2U1, CYP4A11, CYP4F8.
prostaglandin E2 is consumed under control of CBR1 [PMID 7005231, 18493841].
prostaglandin H2 is consumed under control of PRXL2B [PMID 18006499, 20950588]; PTGDS [PMID 20667974]; PTGES [PMID 10922363, 12835322, 18682561]; PTGIS [PMID 15115769, 17641676]; TBXAS1 [PMID 7925341, 11297515, 11465543, 18264100].
prostaglandin D2 is consumed under control of AKR1C3 [PMID 3862115, 15047184, 19010312, 19997560, 20036328].
15(S)-HPETE is consumed under control of CYP2C8; GPX1 [PMID 2501828].
leukotriene B4 is consumed under control of CYP4F2 [PMID 9539102, 9799565].
leukotriene A4 is consumed under control of LTA4H [PMID 2995393, 6490615]; LTC4S [PMID 7937884, 8052639].
arachidonic acid is consumed under control of ALOX12B [PMID 30258081]; ALOX12 [PMID 17027136]; ALOX15B, CYP2E1, CYP2J2, CYP2U1, CYP4F8, PLA2G4B; ALOX15 [PMID 8305483, 23872364]; ALOX5 [PMID 18295198, 18951527, 30258081]; CYP2B6, CYP2C8 [PMID 12675279]; CYP4A11, CYP4F3 [PMID 30259074]; PTGS1 [PMID 9266823, 10718109, 12538810, 12545150, 16141368, 20933508]; PTGS2 [PMID 8621535, 9266823, 10718109, 12538810, 18297109, 21857970 and 1 more].
glutathione is consumed under control of GPX1 [PMID 10833429, 10919671, 12398934, 12829378, 23152058, 25047527]; LTC4S.
leukotriene C4 is consumed under control of GGT1 [PMID 6122208, 21447318].
prostaglandin G2 is consumed under control of PTGS1, PTGS2 [PMID 1380156, 4514999, 7947975, 9139685].
Each of 11H-14,15-EETA, 15H-11,12-EETA is consumed under control of CYP2C8.
Each of 14,15-EET, 5,6-EET, 8,9-EET is consumed under control of EPHX2 [PMID 12468260, 15096040].
5-HPETE is used to produce 5(S)-HETE, glutathione disulfide, leukotriene A4.
Each of Lecithin, PC(14:0/20:4(5Z,8Z,11Z,14Z)) is used to produce 1-myristoyl-sn-glycero-3-phosphocholine, arachidonic acid.
11,12-EET is used to produce (5Z,8Z,14Z)-11,12-dihydroxyicosatrienoic acid.
dioxygen is used to produce 20-HETE, water.
prostaglandin E2 is used to produce prostaglandin F2alpha [PMID 7005231, 18493841]; prostaglandin A2 [PMID 2717650, 5903721].
prostaglandin I2 is used to produce 6-oxoprostaglandin F1alpha [PMID 15115769].
prostaglandin H2 is used to produce prostaglandin E2 [PMID 10922363, 12835322, 18682561]; prostaglandin I2 [PMID 15115769, 17641676]; prostaglandin F2alpha [PMID 10622721, 14979715, 16475787, 18006499, 20950588]; prostaglandin D2 [PMID 11672424, 12627223, 20667974]; thromboxane A2 [PMID 7925341, 11465543].
prostaglandin D2 is used to produce prostaglandin J2 [PMID 11907120]; 11-epi-prostaglandin F2alpha [PMID 3862115, 15047184].
12(S)-HPETE is used to produce 12(S)-HETE [PMID 6816802, 8428933, 11115402]; 12-oxo-ETE.
thromboxane A2 is used to produce thromboxane B2 [PMID 1059088, 11297515].
15(S)-HPETE is used to produce 15(S)-HETE [PMID 2501828]; 11H-14,15-EETA, 15H-11,12-EETA, 5,6-Ep-15S-HETE, glutathione disulfide.
20-hydroxy-leukotriene B4 is used to produce 20-hydroxy-20-oxoleukotriene B4.
leukotriene B4 is used to produce 20-hydroxy-leukotriene B4 [PMID 9539102, 9799565]; 12-dehydro-leukotriene B4 [PMID 8394361, 8576264, 9461497].
leukotriene A4 is used to produce leukotriene B4 [PMID 2995393, 6490615]; leukotriene C4 [PMID 7937884, 8052639].
arachidonic acid is used to produce 11,12-EET, 12(R)-HPETE, 12(S)-HPETE, 14,15-EET, 15(S)-HPETE, 16(R)-HETE, 19(S)-HETE, 20-HETE, 5,6-EET, 5-HPETE, 8(S)-HPETE, 8,9-EET, 8beta-prostane, Lecithin, PC(14:0/20:4(5Z,8Z,11Z,14Z)), prostaglandin G2, water.
glutathione is used to produce 15(S)-HETE, 5(S)-HETE, glutathione disulfide, leukotriene C4.
leukotriene C4 is used to produce L-glutamic acid; leukotriene D4 [PMID 6122208, 21447318].
prostaglandin J2 is used to produce 13,14-dihydro-Delta(12)-prostaglandin J2 [PMID 11907120].
prostaglandin C2 is used to produce prostaglandin B2 [PMID 234423, 11301410].
prostaglandin G2 is used to produce prostaglandin H2 [PMID 1380156, 4514999, 7947975, 9139685].
prostaglandin A2 is used to produce prostaglandin C2 [PMID 234423, 11301410].
13,14-dihydro-Delta(12)-prostaglandin J2 is used to produce 15-deoxy-Delta(12,14)-prostaglandin J2 [PMID 11907120].
6-oxoprostaglandin F1alpha is used to produce 6-oxoprostaglandin E1.
5(S)-HETE is used to produce 5-oxo-ETE [PMID 1326548].
thromboxane B2 is used to produce 11-dehydro-thromboxane B2 [PMID 3461463, 3823488, 8200461].
8beta-prostane is used to produce 2,3-dinor-8-epi-prostaglandin F1alpha, 2,3-dinor-8-epi-prostaglandin F2alpha.
11H-14,15-EETA is used to produce 11,14,15-trihydroxy-(5Z,8Z,12E)-icosatrienoic acid.
12(R)-HPETE is used to produce 12(R)-HETE [PMID 6816802, 8428933, 11115402].
14,15-EET is used to produce (5Z,8Z,11Z)-14,15-dihydroxyicosatrienoic acid [PMID 12468260, 15096040].
15H-11,12-EETA is used to produce 11,12,15-THETA.
5,6-EET is used to produce 5,6-DHET [PMID 12468260, 15096040].
8(S)-HPETE is used to produce 8(S)-HETE.
8,9-EET is used to produce (5Z,11Z,14Z)-8,9-dihydroxyicosatrienoic acid [PMID 12468260, 15096040].
5,6-Ep-15S-HETE is used to produce leukotriene A4.
1-myristoyl-sn-glycero-3-phosphocholine is used to produce Lecithin, PC(14:0/20:4(5Z,8Z,11Z,14Z)).
AKR1C3 controls production of 11-epi-prostaglandin F2alpha [PMID 3862115, 15047184].
ALOX12 controls production of 12(S)-HPETE [PMID 2217179, 2318885, 2377602, 8334154].
ALOX12B controls production of 12(R)-HPETE [PMID 9618483].
ALOX15 controls production of 15(S)-HPETE [PMID 1662607, 8334154, 11839751, 17662651, 18570379].
ALOX15B controls production of 8(S)-HPETE.
ALOX5 controls production of 5-HPETE; leukotriene A4 [PMID 3006030, 3118366, 3164719].
CBR1 controls production of prostaglandin F2alpha [PMID 7005231, 18493841].
CYP2B6 controls production of 11,12-EET [PMID 8651708]; 14,15-EET, 5,6-EET, 8,9-EET [PMID 8631948, 8651708, 8913342, 11451964].
CYP2C8 controls production of 11,12,15-THETA, 11,14,15-trihydroxy-(5Z,8Z,12E)-icosatrienoic acid, 11H-14,15-EETA, 15H-11,12-EETA, 16(R)-HETE.
Each of CYP2E1, CYP2J2 controls production of 19(S)-HETE.
CYP2U1 controls production of 19(S)-HETE, water; 20-HETE [PMID 9618440, 12432928, 14660610, 15258110, 15611369].
CYP4A11 controls production of water; 20-HETE [PMID 9618440, 12432928, 14660610, 15258110, 15611369, 30259074].
CYP4F2 controls production of 20-hydroxy-leukotriene B4 [PMID 9539102, 9799565].
CYP4F3 controls production of 20-HETE [PMID 30259074].
CYP4F8 controls production of 20-HETE, water.
EPHX2 controls production of (5Z,11Z,14Z)-8,9-dihydroxyicosatrienoic acid, (5Z,8Z,11Z)-14,15-dihydroxyicosatrienoic acid, (5Z,8Z,14Z)-11,12-dihydroxyicosatrienoic acid, 5,6-DHET [PMID 12468260, 15096040].
GGT1 controls production of L-glutamic acid; leukotriene D4 [PMID 6122208, 21447318].
GPX1 controls production of 15(S)-HETE [PMID 2501828]; glutathione disulfide; 5(S)-HETE [PMID 6816802, 8428933, 10549853, 11115402].
LTA4H controls production of leukotriene B4 [PMID 2827578, 2995393, 6490615, 17371808, 20840853].
LTC4S controls production of leukotriene C4 [PMID 7937884, 8052639, 10666225].
PLA2G4B controls production of 1-myristoyl-sn-glycero-3-phosphocholine, Lecithin, PC(14:0/20:4(5Z,8Z,11Z,14Z)), arachidonic acid.
PRXL2B controls production of prostaglandin F2alpha [PMID 18006499, 20950588].
PTGDS controls production of prostaglandin D2 [PMID 20667974].
PTGES controls production of prostaglandin E2 [PMID 10922363, 12835322, 17369862, 18682561, 19428335, 20042640].
PTGIS controls production of prostaglandin I2 [PMID 15115769, 17641676].
Each of PTGS1, PTGS2 controls production of prostaglandin H2 [PMID 1380156, 4514999, 7947975, 9139685]; prostaglandin G2 [PMID 4521806, 4776443].
TBXAS1 controls production of thromboxane A2 [PMID 7925341, 11465543].
Each of 5-HPETE, 15(S)-HPETE, leukotriene A4 reacts with glutathione.
dioxygen reacts with arachidonic acid.
arachidonic acid reacts with 1-myristoyl-sn-glycero-3-phosphocholine.

Genes (29): AKR1C3, ALOX12, ALOX12B, ALOX15, ALOX15B, ALOX5, CBR1, CYP2B6, CYP2C8, CYP2E1, CYP2J2, CYP2U1, CYP4A11, CYP4F2, CYP4F3, CYP4F8, EPHX2, GGT1, GPX1, LTA4H, LTC4S, PLA2G4B, PRXL2B, PTGDS, PTGES, PTGIS, PTGS1, PTGS2, TBXAS1
Small molecules (65): (5Z,11Z,14Z)-8,9-dihydroxyicosatrienoic acid; (5Z,8Z,11Z)-14,15-dihydroxyicosatrienoic acid; (5Z,8Z,14Z)-11,12-dihydroxyicosatrienoic acid; 1-myristoyl-sn-glycero-3-phosphocholine; 11,12,15-THETA; 11,12-EET; 11,14,15-trihydroxy-(5Z,8Z,12E)-icosatrienoic acid; 11-dehydro-thromboxane B2; 11-epi-prostaglandin F2alpha; 11H-14,15-EETA; 12(R)-HETE; 12(R)-HPETE; 12(S)-HETE; 12(S)-HPETE; 12-dehydro-leukotriene B4; 12-oxo-ETE; 13,14-dihydro-Delta(12)-prostaglandin J2; 14,15-EET; 15(S)-HETE; 15(S)-HPETE; 15-deoxy-Delta(12,14)-prostaglandin J2; 15H-11,12-EETA; 16(R)-HETE; 19(S)-HETE; 2,3-dinor-8-epi-prostaglandin F1alpha; 2,3-dinor-8-epi-prostaglandin F2alpha; 20-HETE; 20-hydroxy-20-oxoleukotriene B4; 20-hydroxy-leukotriene B4; 5(S)-HETE; 5,6-DHET; 5,6-EET; 5,6-Ep-15S-HETE; 5-HPETE; 5-oxo-ETE; 6-oxoprostaglandin E1; 6-oxoprostaglandin F1alpha; 8(S)-HETE; 8(S)-HPETE; 8,9-EET; 8beta-prostane; L-glutamic acid; Lecithin; PC(14:0/20:4(5Z,8Z,11Z,14Z)); arachidonic acid; dioxygen; glutathione; glutathione disulfide; leukotriene A4; leukotriene B4; leukotriene C4; leukotriene D4; prostaglandin A2; prostaglandin B2; prostaglandin C2; prostaglandin D2; prostaglandin E2; prostaglandin F2alpha; prostaglandin G2; prostaglandin H2; prostaglandin I2; prostaglandin J2; thromboxane A2; thromboxane B2; water